Caption: Schematic diagram of the insulin signaling cascade that regulates GLUT4 exocytosis in the plasma membrane in adipose cells. Insulin stimulation results in tyrosine phosphorylation of IRS and activation of PI3K, which catalyzes the formation of PI(3,4,5)P3 from PI(4,5)P2, leading to the action of PDK1 and 2. The PDK's phosphorylate and activate AKT, which in turn phosphorylates and inactivates AS160, a Rab GTPase-activating protein (GAP). AS160 negatively regulates GLUT4 translocation by converting the active GTP-bound form of Rab protein to the inactive GDP-bound form. This removes the inhibition of AS160 and permits GSV translocation to the plasma membrane for fusion. In the basal state, GLUT4 molecules are inserted into the plasma membrane primarily by fusion-with-retention in which GLUT4 molecules are retained at the site of fusion. Insulin modestly stimulates this fusion with retention, but markedly stimulates a second type of exocytosis, fusion-with-release, in which GLUT4 molecules are dispersed into the plasma membrane. In addition to the main PI3K pathway, the Rho-family GTPase TC10 pathway (not shown) has also been proposed to mediate insulin signaling in regulating GLUT4 translocation . AKT, protein kinase B; AS160, AKT substrate 160; GLUT4, glucose transporter 4; GSV, GLUT4 storage vesicles; IR, insulin receptor; IRS, insulin receptor substrate; PDK, phosphoinositide-dependent kinase; PI3K, phosphatidylinositol 3 kinase; PI (4,5)P2, phosphatidylinositol (4,5) bisphosphate; PI (3,4,5)P3, phosphatidylinositol (3,4,5) trisphosphate; Rab, Ras-related small GTP-binding protein.
Paper: Role of clusters in insulin-regulated GLUT4 trafficking in adipose cells: A new paradigm?. Jian Yang. Int J Biol Sci. 2010;6(7):716-718. PMC2999848, F1
Pathway figure: Insulin signaling cascade that regulates GLUT4 exocytosis in the plasma membrane in adipose cells
